Reaction: ATP + 2-Dehydro-D-gluconate <-> ADP + 6-Phospho-2-dehydro-D-gluconate (SABIO-RK)

Cupriavidus necator: dehydrogluconokinase (EC 2.7.1.13), kguK (Q0K080). Source: 2-Ketogluconate Kinase from Cupriavidus necator H16: Purification, Characterization, and Exploration of Its Substrate Specificity (PMID 31261738).
  2-Dehydro-D-gluconate + ATP => ADP + 6-Phospho-2-dehydro-D-gluconate; cofactor Mg2+; rate law Hill Cooperativity; recombinant; pH 8, 25 °C; S_half(2-Dehydro-D-gluconate) 0.00035 ± 3e-05 M, kcat/Km(2-Dehydro-D-gluconate) 1.677e+04 ± 1300 M^-1 s^-1, concentration(ATP) 0.00125 M, concentration(Mg2+) 0.005 M, Hill coefficient(2-Dehydro-D-gluconate) 1.4, concentration(2-Dehydro-D-gluconate) 0 to 0.002 M, concentration(unknown compound) 0.0025 mg/ml, kcat 5.8 ± 0.2 s^-1, Vmax 0.0001733 ± 6.667e-06 mol s^-1 g^-1
  2-Dehydro-D-gluconate + ATP => 6-Phospho-2-dehydro-D-gluconate + ADP; cofactor Mg2+; rate law Michaelis-Menten; recombinant; pH 8, 25 °C; concentration(ATP) 0 to 0.0008 M, Vmax 0.00017 ± 1.667e-06 mol s^-1 g^-1, kcat/Km(ATP) 7.822e+04 ± 2500 M^-1 s^-1, concentration(unknown compound) 0.0021 mg/ml, concentration(Mg2+) 0.005 M, Km(ATP) 7.3e-05 ± 2e-06 M, concentration(2-Dehydro-D-gluconate) 0.00125 M, kcat 5.71 ± 0.05 s^-1